hydroxycinnamic acid tyramine amides biosynthesis

5 reactions in ModelSEED biochemistry, ordered through shared intermediates.

1. L-tyrosine carboxy-lyase (tyramine-forming) (rxn00529): H+ + L-Tyrosine => CO2 + Tyramine. EC 4.1.1.25, 4.1.1.28
2. Feruloyl-CoA:tyramine N-(hydroxycinnamoyl)transferase (rxn01718): Feruloyl-CoA + Tyramine <=> CoA + H+ + N-Feruloyltyramine. EC 2.3.1.110; dG'0 -5.4 +/- 0.6 kcal/mol (eQuilibrator)
3. RXN-8713.c (rxn25098): Tyramine + Cinnamoyl-CoA <=> CoA + H+ + cinnamoyltyramine. EC 2.3.1.110; dG'0 -6.7 +/- 0.5 kcal/mol (eQuilibrator)
4. RXN-8714.c (rxn25099): Sinapoyl-CoA + Tyramine <=> CoA + H+ + sinapoyltyramine. EC 2.3.1.110; dG'0 -5.3 +/- 0.6 kcal/mol (eQuilibrator)
5. RXN-8715.c (rxn25100): 4-Coumaroyl-CoA + Tyramine <=> CoA + H+ + p-coumaroyltyramine. EC 2.3.1.110; dG'0 -5.3 +/- 0.6 kcal/mol (eQuilibrator)

Classes: Nitrogen-Containing Secondary Compound Biosynthesis; Secondary Metabolite Biosynthesis